Organism: Coxiella burnetii (strain RSA 493 / Nine Mile phase I)

Sub-pathway: chorismate from D-erythrose 4-phosphate and phosphoenolpyruvate
Step 2 of 7: 3-dehydroquinate synthase, gene aroB (CBU_1893), UniProt Q83AJ2, EC 4.2.3.4
  7-phospho-2-dehydro-3-deoxy-D-arabino-heptonate = 3-dehydroquinate + phosphate [RHEA:21968]
  Cofactors: NAD(+), Co(2+), Zn(2+)
  Location: Cytoplasm
  Evidence for the pathway: by sequence model
Step 3 of 7: 3-dehydroquinate dehydratase, gene aroD (CBU_2075), UniProt Q83A36, EC 4.2.1.10
  3-dehydroquinate = 3-dehydroshikimate + H2O [RHEA:21096]
  Function: Involved in the third step of the chorismate pathway, which leads to the biosynthesis of aromatic amino acids. Catalyzes the cis-dehydration of 3-dehydroquinate (DHQ) and introduces the first double bond of the aromatic ring to yield 3-dehydroshikimate.
  Evidence for the pathway: by sequence model
Step 4 of 7: Shikimate dehydrogenase (NADP(+)), gene aroE (CBU_0010), UniProt Q83FD0, EC 1.1.1.25
  shikimate + NADP(+) = 3-dehydroshikimate + NADPH + H(+) [RHEA:17737]
  Function: Involved in the biosynthesis of the chorismate, which leads to the biosynthesis of aromatic amino acids. Catalyzes the reversible NADPH linked reduction of 3-dehydroshikimate (DHSA) to yield shikimate (SA).
  Evidence for the pathway: by sequence model
Step 5 of 7: Shikimate kinase, gene aroK (CBU_1892), UniProt Q83AJ3, EC 2.7.1.71
  shikimate + ATP = 3-phosphoshikimate + ADP + H(+) [RHEA:13121]
  Cofactors: Mg(2+)
  Location: Cytoplasm
  Evidence for the pathway: by sequence model
Step 6 of 7: 3-phosphoshikimate 1-carboxyvinyltransferase, gene aroA (CBU_0526), UniProt Q83E11, EC 2.5.1.19
  3-phosphoshikimate + phosphoenolpyruvate => 5-O-(1-carboxyvinyl)-3-phosphoshikimate + phosphate [RHEA:21256]
  Location: Cytoplasm
  Function: Catalyzes the transfer of the enolpyruvyl moiety of phosphoenolpyruvate (PEP) to the 5-hydroxyl of shikimate-3-phosphate (S3P) to produce enolpyruvyl shikimate-3-phosphate and inorganic phosphate.
  Evidence for the pathway: by sequence model
Step 7 of 7: Chorismate synthase, gene aroC (CBU_0874), UniProt Q83D67, EC 4.2.3.5
  5-O-(1-carboxyvinyl)-3-phosphoshikimate = chorismate + phosphate [RHEA:21020]
  Cofactors: FMNH2
  Function: Catalyzes the anti-1,4-elimination of the C-3 phosphate and the C-6 proR hydrogen from 5-enolpyruvylshikimate-3-phosphate (EPSP) to yield chorismate, which is the branch point compound that serves as the starting substrate for the three terminal pathways of aromatic amino acid biosynthesis. This reaction introduces a second double bond into the aromatic ring system.
  Evidence for the pathway: by sequence model

Pathway: chorismate biosynthesis (metabolic intermediate biosynthesis) in Coxiella burnetii (strain RSA 493 / Nine Mile phase I).
